Oxidative phosphorylation in Thermostichus vulcanus (Synechococcus vulcanus)

Class: Energy metabolism

Member: Cytochrome c oxidase subunit 1, gene ctaD, UniProt P50676, EC 7.1.1.9
  4 Fe(II)-[cytochrome c] + O2 + 8 H(+)(in) = 4 Fe(III)-[cytochrome c] + 2 H2O + 4 H(+)(out) [RHEA:11436]
  Cofactors: Cu(2+), heme
  Location: Cell membrane; Multi-pass membrane protein
